Organism: Candida glabrata (strain ATCC 2001 / BCRC 20586 / JCM 3761 / NBRC 0622 / NRRL Y-65 / CBS 138) (Yeast) (Nakaseomyces glabratus)

Sub-pathway: chorismate from D-erythrose 4-phosphate and phosphoenolpyruvate
Step 2 of 7: Pentafunctional AROM polypeptide, gene ARO1 (CAGL0M11484g), UniProt Q6FIV4, EC 4.2.3.4, 2.5.1.19, 2.7.1.71, 4.2.1.10, 1.1.1.25
  7-phospho-2-dehydro-3-deoxy-D-arabino-heptonate = 3-dehydroquinate + phosphate [RHEA:21968]
  3-dehydroquinate = 3-dehydroshikimate + H2O [RHEA:21096]
  shikimate + NADP(+) = 3-dehydroshikimate + NADPH + H(+) [RHEA:17737]
  shikimate + ATP = 3-phosphoshikimate + ADP + H(+) [RHEA:13121]
  3-phosphoshikimate + phosphoenolpyruvate = 5-O-(1-carboxyvinyl)-3-phosphoshikimate + phosphate [RHEA:21256]
  Cofactors: Zn(2+)
  Location: Cytoplasm
  Evidence for the pathway: by sequence model
Step 3 of 7: Pentafunctional AROM polypeptide, gene ARO1 (CAGL0M11484g), UniProt Q6FIV4, EC 4.2.3.4, 2.5.1.19, 2.7.1.71, 4.2.1.10, 1.1.1.25
  7-phospho-2-dehydro-3-deoxy-D-arabino-heptonate = 3-dehydroquinate + phosphate [RHEA:21968]
  3-dehydroquinate = 3-dehydroshikimate + H2O [RHEA:21096]
  shikimate + NADP(+) = 3-dehydroshikimate + NADPH + H(+) [RHEA:17737]
  shikimate + ATP = 3-phosphoshikimate + ADP + H(+) [RHEA:13121]
  3-phosphoshikimate + phosphoenolpyruvate = 5-O-(1-carboxyvinyl)-3-phosphoshikimate + phosphate [RHEA:21256]
  Cofactors: Zn(2+)
  Location: Cytoplasm
  Evidence for the pathway: by sequence model
Step 4 of 7: Pentafunctional AROM polypeptide, gene ARO1 (CAGL0M11484g), UniProt Q6FIV4, EC 4.2.3.4, 2.5.1.19, 2.7.1.71, 4.2.1.10, 1.1.1.25
  7-phospho-2-dehydro-3-deoxy-D-arabino-heptonate = 3-dehydroquinate + phosphate [RHEA:21968]
  3-dehydroquinate = 3-dehydroshikimate + H2O [RHEA:21096]
  shikimate + NADP(+) = 3-dehydroshikimate + NADPH + H(+) [RHEA:17737]
  shikimate + ATP = 3-phosphoshikimate + ADP + H(+) [RHEA:13121]
  3-phosphoshikimate + phosphoenolpyruvate = 5-O-(1-carboxyvinyl)-3-phosphoshikimate + phosphate [RHEA:21256]
  Cofactors: Zn(2+)
  Location: Cytoplasm
  Evidence for the pathway: by sequence model
Step 5 of 7: Pentafunctional AROM polypeptide, gene ARO1 (CAGL0M11484g), UniProt Q6FIV4, EC 4.2.3.4, 2.5.1.19, 2.7.1.71, 4.2.1.10, 1.1.1.25
  7-phospho-2-dehydro-3-deoxy-D-arabino-heptonate = 3-dehydroquinate + phosphate [RHEA:21968]
  3-dehydroquinate = 3-dehydroshikimate + H2O [RHEA:21096]
  shikimate + NADP(+) = 3-dehydroshikimate + NADPH + H(+) [RHEA:17737]
  shikimate + ATP = 3-phosphoshikimate + ADP + H(+) [RHEA:13121]
  3-phosphoshikimate + phosphoenolpyruvate = 5-O-(1-carboxyvinyl)-3-phosphoshikimate + phosphate [RHEA:21256]
  Cofactors: Zn(2+)
  Location: Cytoplasm
  Function: The AROM polypeptide catalyzes 5 consecutive enzymatic reactions in prechorismate polyaromatic amino acid biosynthesis.
  Evidence for the pathway: by sequence model
Step 6 of 7: Pentafunctional AROM polypeptide, gene ARO1 (CAGL0M11484g), UniProt Q6FIV4, EC 4.2.3.4, 2.5.1.19, 2.7.1.71, 4.2.1.10, 1.1.1.25
  7-phospho-2-dehydro-3-deoxy-D-arabino-heptonate = 3-dehydroquinate + phosphate [RHEA:21968]
  3-dehydroquinate = 3-dehydroshikimate + H2O [RHEA:21096]
  shikimate + NADP(+) = 3-dehydroshikimate + NADPH + H(+) [RHEA:17737]
  shikimate + ATP = 3-phosphoshikimate + ADP + H(+) [RHEA:13121]
  3-phosphoshikimate + phosphoenolpyruvate = 5-O-(1-carboxyvinyl)-3-phosphoshikimate + phosphate [RHEA:21256]
  Cofactors: Zn(2+)
  Location: Cytoplasm
  Function: The AROM polypeptide catalyzes 5 consecutive enzymatic reactions in prechorismate polyaromatic amino acid biosynthesis.
  Evidence for the pathway: by sequence model

Pathway: chorismate biosynthesis (metabolic intermediate biosynthesis) in Candida glabrata (strain ATCC 2001 / BCRC 20586 / JCM 3761 / NBRC 0622 / NRRL Y-65 / CBS 138) (Yeast) (Nakaseomyces glabratus).
